UMP biosynthesis via salvage pathway in Laribacter hongkongensis (strain HLHK9)

Class: Pyrimidine metabolism

Sub-pathway: UMP from uracil
Step 1 of 1: Uracil phosphoribosyltransferase, gene upp (LHK_00502), UniProt C1DC78, EC 2.4.2.9
  UMP + diphosphate = 5-phospho-alpha-D-ribose 1-diphosphate + uracil [RHEA:13017]
  Cofactors: Mg(2+)
  Regulation: Allosterically activated by GTP.
  Evidence for the pathway: by sequence model
